Curated chemical-gene interactions, Comparative Toxicogenomics Database
Organism: Acanthurus triostegus

Effects on cell and tissue processes:
- [the compound co-treated with Iopanoic Acid] results in increased larval feeding behavior (PMID 29083300)
- [Chlorpyrifos affects thyroid hormone metabolic process] which results in decreased abundance of the compound (PMID 29083300)

Compound: Triiodothyronine (MeSH D014284)
